11-ketotestosterone
Amphiprion ocellaris, Comparative Toxicogenomics Database, MeSH C003600

Effects on cell and tissue processes:
- [bisphenol A results in increased negative regulation of androgen secretion] which results in decreased secretion of 11-ketotestosterone, in Serum (PMID 34507054)
- [Ethinyl Estradiol results in increased negative regulation of androgen secretion] which results in decreased abundance of 11-ketotestosterone, in Serum (PMID 34507054)
